A KEGG ortholog group

Reactions catalysed:
  Primary alcohol + NAD+ <=> Aldehyde + NADH + H+ (R00623)
  Ethanol + NAD+ <=> Acetaldehyde + NADH + H+ (R00754)
  Retinol + NAD+ <=> Retinal + NADH + H+ (R02124)
  3,4-Dihydroxyphenylethyleneglycol + NAD+ <=> 3,4-Dihydroxymandelaldehyde + NADH + H+ (R04880)
  trans-3-Chloro-2-propene-1-ol + NAD+ <=> trans-3-Chloroallyl aldehyde + NADH + H+ (R05233)
  cis-3-Chloro-2-propene-1-ol + NAD+ <=> cis-3-Chloroallyl aldehyde + NADH + H+ (R05234)
  1-Hydroxymethylnaphthalene + NAD+ <=> 1-Naphthaldehyde + NADH + H+ (R06917)
  (2-Naphthyl)methanol + NAD+ <=> 2-Naphthaldehyde + NADH + H+ (R06927)
  Chloral hydrate + NADH + H+ <=> Trichloroethanol + NAD+ + H2O (R07105)
  Aldophosphamide + NADH + H+ <=> Alcophosphamide + NAD+ (R08281)
  2-Phenyl-1,3-propanediol monocarbamate + NAD+ <=> 3-Carbamoyl-2-phenylpropionaldehyde + NADH + H+ (R08306)
  4-Hydroxy-5-phenyltetrahydro-1,3-oxazin-2-one + NAD+ <=> 5-Phenyl-1,3-oxazinane-2,4-dione + NADH + H+ (R08310)

Pathways:
  Glycolysis / Gluconeogenesis (map00010)
  Fatty acid degradation (map00071)
  Tyrosine metabolism (map00350)
  Pyruvate metabolism (map00620)
  Chloroalkane and chloroalkene degradation (map00625)
  Naphthalene degradation (map00626)
  Retinol metabolism (map00830)
  Metabolism of xenobiotics by cytochrome P450 (map00980)
  Drug metabolism - cytochrome P450 (map00982)
  Metabolic pathways (map01100)
  Biosynthesis of secondary metabolites (map01110)
  Microbial metabolism in diverse environments (map01120)
  Degradation of aromatic compounds (map01220)

Functional classification:
  Enzymes > 1. Oxidoreductases > 1.1  Acting on the CH-OH group of donors > 1.1.1  With NAD+ or NADP+ as acceptor > 1.1.1.1  alcohol dehydrogenase

This ortholog is alcohol dehydrogenase, propanol-preferring.
KEGG ortholog K13953
Symbol: adhP
EC: 1.1.1.1

Genes in model organisms:
  Caenorhabditis elegans (nematode): D2063.1, adh-1, sodh-2
  Saccharomyces cerevisiae (budding yeast): ADH5, ADH3, ADH2, ADH1
  Escherichia coli K-12 MG1655: adhP
  Schizosaccharomyces pombe (fission yeast): adh1
  Mycobacterium tuberculosis H37Rv: adhA
  Pseudomonas aeruginosa PAO1: adhA

Cross-references:
  COG: COG1064
  GO: 0004022

References:
  Glasner JD et al. Caenorhabditis elegans contains genes encoding two new members of the Zn-containing alcohol dehydrogenase family. J Mol Evol 41:46-53 (1995) PMID:7608988
